# 5-HT1B-receptor agonist
KEGG drug group DG01484

Class
- Analgesic

Members
- Cinitapride
- D07700  Cinitapride (INN)
- D07701  Cinitapride tartrate
- Methysergide
- D02357  Methysergide (USAN/INN)
- D00681  Methysergide maleate (USP)
- Sumatriptan
- D00451  Sumatriptan (JAN/USP/INN)  <JP/US>
- D00676  Sumatriptan succinate (JAN/USP)  <JP/US>
- Naratriptan
- D08255  Naratriptan (INN)
- D00674  Naratriptan hydrochloride (JAN/USP)  <JP/US>
- D00415  Zolmitriptan (JAN/USP/INN)  <JP/US>
- Rizatriptan
- D08485  Rizatriptan (INN)
- D00675  Rizatriptan benzoate (JAN/USP)  <JP/US>
- D05740  Rizatriptan sulfate (USAN)
- Almotriptan
- D02824  Almotriptan (USAN)
- D02825  Almotriptan malate (USP)  <US>
- Eletriptan
- D07887  Eletriptan (INN)
- D01973  Eletriptan hydrobromide (JAN/USAN)  <JP/US>
- D11617  Eletriptan hydrobromide monohydrate
- Frovatriptan
- D07997  Frovatriptan (INN)
- D04264  Frovatriptan succinate (USAN)  <US>
- D02826  Alniditan dihydrochloride (USAN)
- D03014  Avitriptan fumarate (USAN)
- D04533  Indorenate hydrochloride (USAN)
